APRIL signalling
Organism: Mus musculus
Source: CellChatDB v2

Ligand -> receptor pairs (+ joins subunits):
1. Tnfsf13 -> Tnfrsf17 (secreted signaling; KEGG: mmu04060)
2. Tnfsf13 -> Tnfrsf13b (secreted signaling; KEGG: mmu04060)

Ligand-side genes: Tnfsf13 (Tumor necrosis factor ligand superfamily member 13)
Receptor genes: Tnfrsf13b (Tumor necrosis factor receptor superfamily member 13B); Tnfrsf17 (Tumor necrosis factor receptor superfamily member 17)